# TPP regulon

Organism: Bacillus clausii KSM-K16
Source: RegPrecise 3
Regulator type: RNA regulatory element
Size: 12 genes in 5 operons
Method: comparative genomics reconstruction; positions are relative to the first gene's start codon

Regulated operons:
Operon ykoE-ykoD-ykoC
  Element: ACAACCACTAGGGGT... at -200 (score 74.1)
  ykoE (ABC1933): Substrate-specific component YkoE of thiamin-regulated ECF transporter for HydroxyMethylPyrimidine
  ykoD (ABC1934): Duplicated ATPase component YkoD of energizing module of thiamin-regulated ECF transporter for HydroxyMethylPyrimidine
  ykoC (ABC1935): Transmembrane component YkoC of energizing module of thiamin-regulated ECF transporter for HydroxyMethylPyrimidine
Operon thiC-thiS-thiG-thiO-thiD
  Element: AGAAAGACTAGGGGT... at -182 (score 73.3)
  thiC (ABC1733): Phosphomethylpyrimidine synthase
  thiS (ABC1734): Sulfur carrier protein ThiS
  thiG (ABC1735): Thiazole synthase ThiG
  thiO (ABC1736): Glycine oxidase ThiO (EC 1.4.3.19)
  thiD (ABC1737): Phosphomethylpyrimidine kinase (EC 2.7.4.7)
Operon ylmB-tenA
  Element: AAAACCGCTAGGGGT... at -173 (score 77.4)
  ylmB (ABC0668): N-formyl-4-amino-5-aminomethyl-2-methylpyrimidine deformylase ( EC 3.5.1.- )
  tenA (ABC0669): 4-amino-5-aminomethyl-2-methylpyrimidine hydrolase TenA
Operon tenA
  Element: GAAGAACCACTAGGG... at -174 (score 90.7)
  tenA (ABC0756): 4-amino-5-aminomethyl-2-methylpyrimidine hydrolase TenA
Operon thiD
  Element: TAGATTCCACTAGGG... at -185 (score 73.5)
  thiD (ABC1627): Phosphomethylpyrimidine kinase (EC 2.7.4.7)

Biological process: Thiamine biosynthesis
Effector: Thiamine pyrophosphate
Regulator family: RF00059
Regulog: TPP - Bacillales
